A KEGG ortholog group

[Functional classification]
  KEGG Orthology (KO) > Brite Hierarchies > Protein families: signaling and cellular processes > Transporters
  Transporters > Major facilitator superfamily (MFS) > Organic acid transporters > Anion:cation symporter (ACS) family

Name of this ortholog: MFS transporter, ACS family, aldohexuronate transporter
KEGG ortholog K08191
Symbol: exuT

[Genes in model organisms]
  Escherichia coli K-12 MG1655: exuT
  Bacillus subtilis subsp. subtilis 168: exuT
  Pseudomonas aeruginosa PAO1: PA0241

[Cross-references]
  COG: COG2271
  TC: 2.A.1.14.2 2.A.1.14.25 2.A.1.14.41

[References]
  Nemoz G et al. Physiological and genetic regulation of the aldohexuronate transport system in Escherichia coli. J Bacteriol 127:706-18 (1976) PMID:783117
  Valmeekam V et al. Control of exuT activity for galacturonate transport by the negative regulator ExuR in Erwinia chrysanthemi EC16. Mol Plant Microbe Interact 14:816-20 (2001) doi:10.1094/MPMI.2001.14.6.816
